MNXR198216: glucosyltransferase I (LPS O16 antigen biosynthesis)

Reaction: UDP + glucosyl-O-acetyl-rhamanosyl-N-acetylglucosamyl-undecaprenyl diphosphate + H(+) = UDP-alpha-D-glucose + O-acetyl-rhamanosyl-N-acetylglucosamyl-undecaprenyl diphosphate
Mass and charge balanced.

The same reaction in each source database:
- ModelSEED rxn09028 (glucosyltransferase I (LPS O16 antigen biosynthesis); O16GLCT1): UDP-glucose + O-acetyl-rhamanosyl-N-acetylglucosamyl-undecaprenyl diphosphate = UDP + glucosyl-O-acetyl-rhamanosyl-N-acetylglucosamyl-undecaprenyl diphosphate
